Class: enzyme

Members:
PLCβ1: PLCB1 (phospholipase C beta 1)
PLCβ2: PLCB2 (phospholipase C beta 2)
PLCβ3: PLCB3 (phospholipase C beta 3)
PLCβ4: PLCB4 (phospholipase C beta 4)
PLCγ1: PLCG1 (phospholipase C gamma 1)
PLCγ2: PLCG2 (phospholipase C gamma 2)
PLCδ1: PLCD1 (phospholipase C delta 1)
PLCδ3: PLCD3 (phospholipase C delta 3)
PLCδ4: PLCD4 (phospholipase C delta 4)
PLCε1: PLCE1 (phospholipase C epsilon 1)
PLCζ1: PLCZ1 (phospholipase C zeta 1)
PLCη1: PLCH1 (phospholipase C eta 1)
PLCη2: PLCH2 (phospholipase C eta 2)

Target family: Phosphoinositide-specific phospholipase C